indigoidine synthase
Rhea reaction RHEA:81499

Enzyme classification: EC 4.3.3.9, indigoidine synthase
Equation: 2 FMN + 2 L-glutamine + 2 ATP + O2 = indigoidine + 2 FMNH2 + 2 AMP + 2 diphosphate + 2 H2O
Left side:
- 2 x FMN [FMN(3−)]: CHEBI:58210; formula C17H18N4O9P, charge -3; SMILES Cc1cc2nc3c(=O)[n-]c(=O)nc-3n(C[C@H](O)[C@H](O)[C@H](O)COP(=O)([O-])[O-])c2cc1C
- 2 x L-glutamine [L-glutamine zwitterion]: CHEBI:58359; formula C5H10N2O3, charge 0; SMILES NC(=O)CC[C@H]([NH3+])C(=O)[O-]
- 2 x ATP [ATP(4−)]: CHEBI:30616; formula C10H12N5O13P3, charge -4; SMILES Nc1ncnc2c1ncn2[C@@H]1O[C@H](COP(=O)([O-])OP(=O)([O-])OP(=O)([O-])[O-])[C@@H](O)[C@H]1O
- O2 [dioxygen]: CHEBI:15379; formula O2, charge 0; SMILES O=O
Right side:
- indigoidine: CHEBI:79296; formula C10H8N4O4, charge 0; SMILES NC1=C/C(=C2/C=C(N)C(=O)NC2=O)C(=O)NC1=O
- 2 x FMNH2 [FMNH2(2−)]: CHEBI:57618; formula C17H21N4O9P, charge -2; SMILES Cc1cc2c(cc1C)N(C[C@H](O)[C@H](O)[C@H](O)COP(=O)([O-])[O-])c1[nH]c(=O)[nH]c(=O)c1N2
- 2 x AMP [adenosine 5'-monophosphate(2−)]: CHEBI:456215; formula C10H12N5O7P, charge -2; SMILES Nc1ncnc2c1ncn2[C@@H]1O[C@H](COP(=O)([O-])[O-])[C@@H](O)[C@H]1O
- 2 x diphosphate [diphosphate(3−)]: CHEBI:33019; formula HO7P2, charge -3; SMILES O=P([O-])([O-])OP(=O)([O-])O
- 2 x H2O [water]: CHEBI:15377; formula H2O, charge 0; SMILES O
Reaction SMILES (left to right): CC1=C(C)C=C2C(=C1)/N=C1/C(=O)[N-]C(=O)N=C1N2C[C@H](O)[C@H](O)[C@H](O)COP(=O)([O-])[O-].CC1=C(C)C=C2C(=C1)/N=C1/C(=O)[N-]C(=O)N=C1N2C[C@H](O)[C@H](O)[C@H](O)COP(=O)([O-])[O-].NC(=O)CC[C@H]([NH3+])C(=O)[O-].NC(=O)CC[C@H]([NH3+])C(=O)[O-].NC1=NC=NC2=C1N=CN2[C@@H]1O[C@H](COP(=O)([O-])OP(=O)([O-])OP(=O)([O-])[O-])[C@@H](O)[C@H]1O.NC1=NC=NC2=C1N=CN2[C@@H]1O[C@H](COP(=O)([O-])OP(=O)([O-])OP(=O)([O-])[O-])[C@@H](O)[C@H]1O.O=O>>NC1=C/C(=C2/C=C(N)C(=O)NC2=O)C(=O)NC1=O.CC1=C(C)C=C2C(=C1)NC1=C(NC(=O)NC1=O)N2C[C@H](O)[C@H](O)[C@H](O)COP(=O)([O-])[O-].CC1=C(C)C=C2C(=C1)NC1=C(NC(=O)NC1=O)N2C[C@H](O)[C@H](O)[C@H](O)COP(=O)([O-])[O-].NC1=NC=NC2=C1N=CN2[C@@H]1O[C@H](COP(=O)([O-])[O-])[C@@H](O)[C@H]1O.NC1=NC=NC2=C1N=CN2[C@@H]1O[C@H](COP(=O)([O-])[O-])[C@@H](O)[C@H]1O.O=P([O-])([O-])OP(=O)([O-])O.O=P([O-])([O-])OP(=O)([O-])O.[H]O[H].[H]O[H]
Status: approved, chemically balanced.
Cross-references: MetaCyc RXN-24414; KEGG R13355
Comment: Multi-step reaction: RHEA:81503 and RHEA:81507

Enzymes curated in Swiss-Prot (2 proteins, 2 organisms):
- Streptomyces lavendulae: bpsA, Indigoidine synthase (Q1MWN4; physiological direction left-to-right; experimental; PMID:17237222)
- Dickeya dadantii (strain 3937) (Erwinia chrysanthemi (strain 3937)): indC, Indigoidine synthase (Q9L391; physiological direction left-to-right; curator inference; PMID:11790734)

Literature: PMID:17237222, PMID:38817675
